References for The Vitamin D3 Receptor (VDR) Family (TC 9.B.208)

Cheng, L., S. Zhang, F. Shang, Y. Ning, Z. Huang, R. He, J. Sun, and S. Dong. (2021). Emodin Improves Glucose and Lipid Metabolism Disorders in Obese Mice Activating Brown Adipose Tissue and Inducing Browning of White Adipose Tissue. Front Endocrinol (Lausanne) 12: 618037.
Geick, A., M. Eichelbaum, and O. Burk. (2001). Nuclear receptor response elements mediate induction of intestinal MDR1 by rifampin. J. Biol. Chem. 276: 14581-14587.
Grimm, S.L., S.M. Hartig, and D.P. Edwards. (2016). Progesterone Receptor Signaling Mechanisms. J. Mol. Biol. 428: 3831-3849.
Huang, P., H. Zhao, H. Dai, J. Li, X. Pan, W. Pan, C. Xia, and F. Liu. (2024). FXR deficiency induced ferroptosis via modulation of the CBP-dependent p53 acetylation to suppress breast cancer growth and metastasis. Cell Death Dis 15: 826.
Lehmann, J.M., D.D. McKee, M.A. Watson, T.M. Willson, J.T. Moore, and S.A. Kliewer. (1998). The human orphan nuclear receptor PXR is activated by compounds that regulate CYP3A4 gene expression and cause drug interactions. J Clin Invest 102: 1016-1023.
Li, Y., J.S. Ross-Viola, N.F. Shay, D.D. Moore, and M.L. Ricketts. (2009). Human CYP3A4 and murine Cyp3A11 are regulated by equol and genistein via the pregnane X receptor in a species-specific manner. J Nutr 139: 898-904.
Liu, X., J. Wang, M. Li, J. Qiu, X. Li, L. Qi, J. Liu, P. Liu, G. Xie, and X. Wang. (2023). Farnesoid X receptor is an important target for the treatment of disorders of bile acid and fatty acid metabolism in mice with nonalcoholic fatty liver disease combined with cholestasis. J Gastroenterol Hepatol. [Epub: Ahead of Print]
Luo, Y., X. Tan, X. Zhang, Y. Li, J. Huang, and Y. Deng. (2022). Effect of liver X receptor agonist TO901317 on cognitive function in APP/PS1 double transgenic mice with Alzheimers disease and the underlying mechanism. Zhong Nan Da Xue Xue Bao Yi Xue Ban 47: 1324-1331.
Morrill, G.A., A.B. Kostellow, and R.K. Gupta. (2016). The role of receptor topology in the vitamin D3 uptake and Ca2+ response systems. Biochem. Biophys. Res. Commun. 477: 834-840.
Wang, W., C. Zhang, A. Marimuthu, H.I. Krupka, M. Tabrizizad, R. Shelloe, U. Mehra, K. Eng, H. Nguyen, C. Settachatgul, B. Powell, M.V. Milburn, and B.L. West. (2005). The crystal structures of human steroidogenic factor-1 and liver receptor homologue-1. Proc. Natl. Acad. Sci. USA 102: 7505-7510.
Watkins, R.E., J.M. Maglich, L.B. Moore, G.B. Wisely, S.M. Noble, P.R. Davis-Searles, M.H. Lambert, S.A. Kliewer, and M.R. Redinbo. (2003). 2.1 A crystal structure of human PXR in complex with the St. John''s wort compound hyperforin. Biochemistry 42: 1430-1438.
Zhang, X., J. Du, S. Yang, G. Yang, and Y. Xue. (2025). Soyasapogenol C: A novel liver X receptor α Agonist that mitigates cholesterol accumulation in diabetic kidney disease. Biochem. Biophys. Res. Commun. 752: 151366.